A compound

Properties:
- Formula: C13H12O2
- Exact mass: 200.0837
- Mol weight: 200.23

Classification:
- Lipids > FA  Fatty acyls > FA05 Fatty alcohols

Name of this compound: Safynol
KEGG compound C08458
Also called: (2R,3E,11E)-3,11-Tridecadiene-5,7,9-triyne-1,2-diol

Cross-references:
- CAS: 27978-14-9
- PubChem: 10651
- LIPIDMAPS: LMFA05000697
- KNApSAcK: C00001292
- NIKKAJI: J17.357F
